GIPC2
Organism: Homo sapiens
Identifier: Q8TF65
Protein name: PDZ domain-containing protein GIPC2

Regulation collected from pathway and interaction resources:
AR (Androgen receptor) regulates transcription of GIPC2 [HTRIdb; PMID 20610535]
STAT6 (Signal transducer and activator of transcription 6) regulates transcription of GIPC2 [PAZAR; PMID 21828071]
Binding partners, no direction known: GIPC2 [HuRI, IntAct; PMID 25416956, 32296183]; IGSF21 [HPRD, SPIKE; PMID 16169070]; PTN [HPRD, SPIKE; PMID 16169070]; SETDB1 [HPRD, SPIKE; PMID 16169070]; SP100 [HuRI, IntAct; PMID 25416956, 31515488]; UNC119 [HPRD, SPIKE; PMID 16169070]

Intercellular roles and location: intracellular